The Guanylate Cyclase (GC) Family (TC 8.A.85)
=============================================

Transporter Classification Database family. Class 8: Accessory Factors Involved in Transport; subclass 8.A: Auxiliary transport proteins. Superfamily: Adenylate/Guanylate Cyclase (A/GCyc) Superfamily. 14 transport systems.

8.A.85.1.1  Heat-stable enterotoxin receptor, STAR, of 1073 aas and 2 or 3 TMSs, also called GUCY2C or GUC2C for guanylyl cyclase (Scott et al. 2024). It is the receptor for the E. coli heat-stable enterotoxin, STa. STAR is expressed primarily on intestinal epithelial cells and STa markedly stimulates the accumulation of cGMP in cells expressing guanyl cyclase-C which is also activated by the endogenous peptides guanylin and uroguanylin. Activation initiates salt and water movement in the intestine. STa, deregulates this pathway and causes secretory diarrhea. (Steinbrecher 2014). Congenital secretory diarrhea can be due to novel GUCY2C variants (Scott et al. 2024).
Example: STAR of Homo sapiens

8.A.85.1.2  Atrial natriurentic peptide receptor of 1047 aas, NPR2, ANPRB, of 1047 aas and probably 2 - 3 TMSs. Receptor for the C-type natriuretic peptide NPPC/CNP hormone. It has guanylate cyclase activity upon binding of its ligand. May play a role in the regulation of skeletal growth. Mutations cause dwarfism (Dickey et al. 2016).
Example: NPR2 of Homo sapiens

8.A.85.1.3  Retinal guanylate cyclase 1, GUCY2D, CORD6, GUC1A4, GUC2D, RETGC, RETGC1, OF 1103 aas. Mutations cause autosomal dominant cone-rod dystrophy (Smith et al. 2007).
Example: GC2D of Homo sapiens

8.A.85.1.4  Putative adenylate cyclase, CyaA, of 609 aas and 3 putative TMSs.
Example: CyaA of Bdellovibrio bacteriovorus

8.A.85.1.5  Putative adenylyl cyclase class-3/4/guanylyl cyclase of 500 aas and 4 TMSs near the N-terminus of the protein.
Example: Adenylyl cyclase of Marinobacter hydrocarbonoclasticus

8.A.85.1.6  Natriuretic peptide receptor 1, NPR1 or ANPRA, of 1061 aas and one N-terminal TMS. It is the receptor for the atrial natriuretic peptide NPPA/ANP and the brain natriuretic peptide NPPB/BNP which are potent vasoactive hormones playing a key role in cardiovascular homeostasis. It has guanylate cyclase activity upon binding of the ligand (Koller et al. 1991). Natriuretic peptides relax human intrarenal arteries through natriuretic peptide receptor type-A recapitulated by soluble guanylyl cyclase agonists (Frees et al. 2020).
Example: NPR1 of Homo sapiens

8.A.85.1.7  Uncharacterized protein of 787 aas and 1 (N-terminus) + 1 (at residue 350) + 1 - 3 TMSs (at residues 400 - 470) followed by a hydrophilic domain that is homologous to other members of this family. The first 470 aas are not homologous to other members if this family.
Example: UP of Pelagibacteraceae bacterium TMED13 (marine metagenome)

8.A.85.1.8  Putative K+ channel, ACα, of 669 aas with two very hydrophobic putative TMSs following by 3 weakly hydrophone potential TMSs.
Example: ACα of Plasmodium falciparum

8.A.85.1.9  Adenylyl cyclase 8 of 1251 aas and 12 TMSs in a 6 + 6 TMS pattern. It catalyzes the formation of cAMP in response to calcium entry leadings to cAMP signaling activation that affects processes suche as synaptic plasticity and insulin secretion. It plays a role in many brain functions, such as learning, memory, drug addiction, and anxiety modulation through regulation of synaptic plasticity by modulating long-term memory and long-term potentiation (LTP) through CREB transcription factor activity modulation. It also plays a central role in insulin secretion by controlling glucose homeostasis through glucagon-like peptide 1 and the glucose signaling pathway and maintains insulin secretion through calcium-dependent PKA activation, leading to vesicle pool replenishment. A dual inhibitory mechanism provides a level of regulation of cAMP-dependent signals integration (Legueux-Cajgfinger et al. 2023).
Example: AC8 of Homo sapiens
Substrates: ATP

8.A.85.2.1  Putative adenylate cyclase, CyaC of 483 aas and 6 - 8 TMSs with a 6 TMS N-terminal domain.
Example: CyaC of Bdellovibrio exovorus

8.A.85.3.1  Adenylate cyclase with N-terminal 6 TMS domain of 571 aas.
Example: Cya of Desulfobacterium autotrophicum

8.A.85.3.2  Metal-dependent phosphohydrolase of 428 aas and 6 N-terminal TMSs.
Example: Phosphohydrolase of Shewanella loihica

8.A.85.3.3  Uncharacterized HD domain-containing protein of 799 aas and 7 N-terminal TMSs.
Example: UP of Butyrivibrio sp. CB08

8.A.85.9.5  Uncharacterized membrane protein YgaE (UPF0421/DUF939 family) of 410 aas and 5 or 6 N-terminal TM
Example: UP of Micromonospora echinospora